MNXR112127: R08606

Reaction: (E)-(indol-3-yl)acetaldehyde oxime = indole-3-acetaldehyde
Not balanced or not checked.
EC numbers: 1.7.3.-

The same reaction in each source database:
- KEGG R08606: Indole-3-acetaldehyde oxime <=> Indole-3-acetaldehyde
- ModelSEED rxn15763 (R08606): 3-Indoleacetaldoxime = Indoleacetaldehyde
